One subsystem of Herrgård2008_MetabolicNetwork_Yeast (BioModels MODEL0072364382), a genome-scale metabolic model of Saccharomyces cerevisiae: 66 reactions.

reaction | equation | compartment | EC | gene rule | PMID
adenylate cyclase | ATP <-> cAMP + Diphosphate | cytoplasm | 4.6.1.1 | - | -
3',5'-cyclic-nucleotide phosphodiesterase | cAMP + H2O <-> AMP + H+ | cytoplasm | 3.1.4.17 | - | -
3',5'-cyclic-nucleotide phosphodiesterase | cAMP + H2O <-> AMP + H+ | cytoplasm | 3.1.4.17 | - | -
Adenosine monophosphate deaminase | AMP + H+ + H2O <-> IMP + Ammonium | cytoplasm | 3.5.4.6 | - | -
adenylosuccinate synthase | L-Aspartate + GTP + IMP <-> N6-(1,2-Dicarboxyethyl)-AMP + GDP + 2 H+ + Phosphate | cytoplasm | 6.3.4.4 | - | -
adenylsuccinate lyase | N6-(1,2-Dicarboxyethyl)-AMP <-> AMP + Fumarate | cytoplasm | 4.3.2.2 | - | -
adenylosuccinate lyase | (S)-2-[5-Amino-1-(5-phospho-D-ribosyl)imidazole-4-carboxamido]succinate <-> 5-Amino-1-(5-Phospho-D-ribosyl)imidazole-4-carboxamide + Fumarate | cytoplasm | 4.3.2.2 | - | -
phosphoribosylaminoimidazolecarboxamide formyltransferase | 10-Formyltetrahydrofolate + 5-Amino-1-(5-Phospho-D-ribosyl)imidazole-4-carboxamide <-> 5-Formamido-1-(5-phospho-D-ribosyl)imidazole-4-carboxamide + 5,6,7,8-Tetrahydrofolate | cytoplasm | 2.1.2.3 | - | -
IMP cyclohydrolase | H2O + IMP <-> 5-Formamido-1-(5-phospho-D-ribosyl)imidazole-4-carboxamide | cytoplasm | 2.1.2.3 | - | -
phosphoribosylaminoimidazolecarboxamide formyltransferase | 10-Formyltetrahydrofolate + 5-Amino-1-(5-Phospho-D-ribosyl)imidazole-4-carboxamide <-> 5-Formamido-1-(5-phospho-D-ribosyl)imidazole-4-carboxamide + 5,6,7,8-Tetrahydrofolate | cytoplasm | 2.1.2.3 | - | -
IMP cyclohydrolase | H2O + IMP <-> 5-Formamido-1-(5-phospho-D-ribosyl)imidazole-4-carboxamide | cytoplasm | 2.1.2.3 | - | -
phosphoribosylglycinamide formyltransferase | 10-Formyltetrahydrofolate + N1-(5-Phospho-D-ribosyl)glycinamide <-> N2-Formyl-N1-(5-phospho-D-ribosyl)glycinamide + H+ + 5,6,7,8-Tetrahydrofolate | cytoplasm | 2.1.2.2 | - | -
phosphoribosylformylglycinamidine synthase | ATP + N2-Formyl-N1-(5-phospho-D-ribosyl)glycinamide + L-Glutamine + H2O <-> ADP + 2-(Formamido)-N1-(5-phospho-D-ribosyl)acetamidine + L-Glutamate + H+ + Phosphate | cytoplasm | 6.3.5.3 | - | -
phosphoribosylaminoimidazole synthase | ATP + 2-(Formamido)-N1-(5-phospho-D-ribosyl)acetamidine <-> ADP + 5-amino-1-(5-phospho-D-ribosyl)imidazole + 2 H+ + Phosphate | cytoplasm | 6.3.4.13 | - | -
phosphoribosylaminoimidazole carboxylase | 5-amino-1-(5-phospho-D-ribosyl)imidazole + CO2 <-> 5-amino-1-(5-phospho-D-ribosyl)imidazole-4-carboxylate + H+ | cytoplasm | 4.1.1.21 | - | -
phosphoribosylaminoimidazolesuccinocarboxamide synthase | 5-amino-1-(5-phospho-D-ribosyl)imidazole-4-carboxylate + L-Aspartate + ATP <-> (S)-2-[5-Amino-1-(5-phospho-D-ribosyl)imidazole-4-carboxamido]succinate + ADP + H+ + Phosphate | cytoplasm | 6.3.2.6 | - | -
CTP synthase (glutamine) | ATP + L-Glutamine + H2O + UTP <-> ADP + CTP + L-Glutamate + 2 H+ + Phosphate | cytoplasm | 6.3.4.2 | - | -
CTP synthase (NH3) | ATP + Ammonium + UTP <-> ADP + CTP + 2 H+ + Phosphate | cytoplasm | 6.3.4.2 | - | -
CTP synthase (NH3) | ATP + Ammonium + UTP <-> ADP + CTP + 2 H+ + Phosphate | cytoplasm | 6.3.4.2 | - | -
CTP synthase (glutamine) | ATP + L-Glutamine + H2O + UTP <-> ADP + CTP + L-Glutamate + 2 H+ + Phosphate | cytoplasm | 6.3.4.2 | - | -
glutamine phosphoribosyldiphosphate amidotransferase | L-Glutamine + H2O + 5-Phospho-alpha-D-ribose 1-diphosphate <-> L-Glutamate + Diphosphate + 5-Phospho-beta-D-ribosylamine | cytoplasm | 2.4.2.14 | - | -
GMP synthase | ATP + L-Glutamine + H2O + Xanthosine 5'-phosphate <-> AMP + L-Glutamate + GMP + 2 H+ + Diphosphate | cytoplasm | 6.3.5.2 | - | -
guanylate kinase (GMP:ATP) | ATP + GMP <-> ADP + GDP | cytoplasm | 2.7.4.8 | - | -
guanylate kinase (GMP:dATP) | dATP + GMP <-> dADP + GDP | cytoplasm | 2.7.4.8 | - | -
3',5'-cyclic-nucleotide phosphodiesterase | 3',5'-Cyclic GMP + H2O <-> GMP + H+ | cytoplasm | 3.1.4.17 | - | -
phosphoribosylglycinamide synthase | ATP + Glycine + 5-Phospho-beta-D-ribosylamine <-> ADP + N1-(5-Phospho-D-ribosyl)glycinamide + H+ + Phosphate | cytoplasm | 6.3.4.13 | - | -
Fumarate dependent DHORD | (S)-Dihydroorotate + Fumarate <-> Orotate + Succinate | cytoplasm | 1.3.3.1 | - | 1409592
dihydoorotic acid (ubiquinone-6) | (S)-Dihydroorotate [cytoplasm] + Ubiquinone-6 [mitochondrion] <-> Orotate [cytoplasm] + Ubiquinol-6 [mitochondrion] | several | 1.3.3.1 | - | -
dihydoorotic acid dehydrogenase | (S)-Dihydroorotate + O2 <-> Hydrogen peroxide + Orotate | cytoplasm | 1.3.3.1 | - | -
orotate phosphoribosyltransferase | Orotidine 5'-phosphate + Diphosphate <-> Orotate + 5-Phospho-alpha-D-ribose 1-diphosphate | cytoplasm | 2.4.2.10 | - | -
orotate phosphoribosyltransferase | Orotidine 5'-phosphate + Diphosphate <-> Orotate + 5-Phospho-alpha-D-ribose 1-diphosphate | cytoplasm | 2.4.2.10 | - | -
uracil phosphoribosyltransferase | 5-Phospho-alpha-D-ribose 1-diphosphate + Uracil <-> Diphosphate + UMP | cytoplasm | 2.4.2.9 | - | -
orotidine-5'-phosphate decarboxylase | H+ + Orotidine 5'-phosphate <-> CO2 + UMP | cytoplasm | 4.1.1.23 | - | -
uridine kinase (ATP:Uridine) | ATP + Uridine <-> ADP + H+ + UMP | cytoplasm | 2.7.1.48 | - | -
uridine kinase (GTP:Uridine) | GTP + Uridine <-> GDP + H+ + UMP | cytoplasm | 2.7.1.48 | - | -
IMP dehydrogenase | H2O + IMP + NAD+ <-> H+ + NADH + Xanthosine 5'-phosphate | cytoplasm | 1.1.1.205 | - | 12746440
IMP dehydrogenase | H2O + IMP + NAD+ <-> H+ + NADH + Xanthosine 5'-phosphate | cytoplasm | 1.1.1.205 | - | 12746440
IMP dehydrogenase | H2O + IMP + NAD+ <-> H+ + NADH + Xanthosine 5'-phosphate | cytoplasm | 1.1.1.205 | - | 12746440
3',5'-cyclic-nucleotide phosphodiesterase | 3',5'-Cyclic IMP + H2O <-> H+ + IMP | cytoplasm | 3.1.4.17 | - | -
aspartate carbamoyltransferase | L-Aspartate + Carbamoyl phosphate <-> N-Carbamoyl-L-aspartate + H+ + Phosphate | cytoplasm | 6.3.5.5 | - | -
dihydroorotase | (S)-Dihydroorotate + H2O <-> N-Carbamoyl-L-aspartate + H+ | cytoplasm | 3.5.2.3 | - | 2897615
ATP adenylyltransferase | ADP + ATP + H+ <-> P1,P4-Bis(5'-adenosyl) tetraphosphate + Phosphate | cytoplasm | 2.7.7.53 | - | -
Ap4A hydrolase | P1,P4-Bis(5'-adenosyl) tetraphosphate + H2O <-> 2 ADP + 2 H+ | cytoplasm | - | - | -
ATP adenylyltransferase | ADP + GTP + H+ <-> P1-(5'-adenosyl),P4-(5'-guanosyl) tetraphosphate + Phosphate | cytoplasm | 2.7.7.53 | - | -
ATP adenylyltransferase | GDP + GTP + H+ <-> P1,P4-Bis(5'-guanosyl) tetraphosphate + Phosphate | cytoplasm | 2.7.7.53 | - | -
Cytosine deaminase | Cytosine + H+ + H2O <-> Ammonium + Uracil | cytoplasm | 3.5.4.1 | - | -
deoxyuridine phosphorylase | Deoxyuridine + Phosphate <-> 2-Deoxy-D-ribose 1-phosphate + Uracil | cytoplasm | 2.4.2.1 | - | -
thymidine phosphorylase | Phosphate + Thymidine <-> 2-Deoxy-D-ribose 1-phosphate + Thymine | cytoplasm | 2.4.2.1 | - | -
yUMP synthetase | alpha-D-Ribose 5-phosphate + Uracil <-> H2O + Pseudouridine 5'-phosphate | cytoplasm | - | - | -
yUMP synthetase | alpha-D-Ribose 5-phosphate + Uracil <-> H2O + Pseudouridine 5'-phosphate | cytoplasm | - | - | -
yUMP synthetase | alpha-D-Ribose 5-phosphate + Uracil <-> H2O + Pseudouridine 5'-phosphate | cytoplasm | - | - | -
yUMP synthetase | alpha-D-Ribose 5-phosphate + Uracil <-> H2O + Pseudouridine 5'-phosphate | cytoplasm | - | - | -
cytidine deaminase | Cytidine + H+ + H2O <-> Ammonium + Uridine | cytoplasm | 3.5.4.5 | - | -
dCMP deaminase | dCMP + H+ + H2O <-> dUMP + Ammonium | cytoplasm | 3.5.4.12 | - | -
deoxyuridine kinase (ATP:Deoxyuridine) | ATP + Deoxyuridine <-> ADP + dUMP + H+ | cytoplasm | - | - | -
dUTP diphosphatase | dUTP + H2O <-> dUMP + H+ + Diphosphate | cytoplasm | 3.6.1.23 | - | -
thymidylate synthase | dUMP + 5,10-Methylenetetrahydrofolate <-> 7,8-Dihydrofolate + dTMP | cytoplasm | 2.1.1.45 | - | -
thymidine kinase (ATP:thymidine) | ATP + Thymidine <-> ADP + dTMP + H+ | cytoplasm | - | - | -
deoxyguanylate kinase (dGMP:ATP) | ATP + dGMP <-> ADP + dGDP | cytoplasm | 2.7.4.8 | - | -
3',5'-cyclic-nucleotide phosphodiesterase | 3',5'-Cyclic dAMP + H2O <-> dAMP + H+ | cytoplasm | 3.1.4.17 | - | -
3',5'-cyclic-nucleotide phosphodiesterase | 3',5'-Cyclic CMP + H2O <-> CMP + H+ | cytoplasm | 3.1.4.17 | - | -
thioredoxin reductase (NADPH) | H+ + NADPH + Oxidized thioredoxin <-> NADP+ + Reduced thioredoxin | cytoplasm | 1.8.1.9 | - | -
thioredoxin reductase (NADPH) | H+ + NADPH + Oxidized thioredoxin <-> NADP+ + Reduced thioredoxin | cytoplasm | 1.8.1.9 | - | -
thioredoxin reductase (NADPH) | H+ + NADPH + Oxidized thioredoxin <-> NADP+ + Reduced thioredoxin | cytoplasm | 1.8.1.9 | - | -
thioredoxin reductase (NADPH) | H+ + NADPH + Oxidized thioredoxin <-> NADP+ + Reduced thioredoxin | mitochondrion | 1.8.1.7 | - | 15701801
thioredoxin reductase (NADPH) | H+ + NADPH + Oxidized thioredoxin <-> NADP+ + Reduced thioredoxin | mitochondrion | 1.8.1.9 | - | 15701801

Subsystem: Purine and Pyrimidine Biosynthesis